LRP1B (Homo sapiens): relations recorded in Comparative Toxicogenomics Database

LRP1B is affected by 2,2',4,4'-Tetrabromodiphenyl ether [PMID 31675489]; 2,4,6-tribromophenol [PMID 31675489]; 2,4-dibromophenyl 2,4,6-tribromophenyl ether [PMID 31675489]; N-methyl-4-phenylpyridinium [PMID 24810058]; O-methyleugenol [PMID 32234424]; S-(1,2-dichlorovinyl)-L-cysteine [PMID 35811015]; aflatoxin B1 [PMID 22100608, 30157460, 31555880, 32234424]; aristolochic acid A [PMID 33212167]; benzo[a]pyrene [PMID 20106945, 27901495, 31555880, 32234424]; bisphenol A [PMID 29275510, 35598803]; carbamazepine [PMID 25979313]; cytarabine [PMID 21198554]; decabromodiphenyl ether [PMID 31675489]; lipopolysaccharide [PMID 35811015]; valproic acid [PMID 25979313].